TRAPP complex oligomer
Homo sapiens, CORUM

The human TRAPP complex forms oligomers. Oligomerization of TRAPP can give rise to complexes with variable components in any one of several positions (i.e., C6a/b, C3/C3L) and might allow for a combinatorial diversification of TRAPP function, perhaps regulating cell-specific activities.

Functions: endoplasmic reticulum to Golgi vesicle-mediated transport; vesicle-mediated transport; COPI-coated vesicle; cilium assembly
Cell line: HEK293T cells
Purification: coimmunoprecipitation; molecular sieving; tandem affinity purification
Reference: PMID 21525244

Subunits (14):
- TRAPPC10 (trafficking protein particle complex subunit 10): Trafficking protein particle complex subunit 10
- TRAPPC4 (trafficking protein particle complex subunit 4): Trafficking protein particle complex subunit 4
- TRAPPC5 (trafficking protein particle complex subunit 5): Trafficking protein particle complex subunit 5
- TRAPPC2L (trafficking protein particle complex subunit 2L): Trafficking protein particle complex subunit 2-like protein
- TRAPPC2 (trafficking protein particle complex subunit 2): Trafficking protein particle complex subunit 2
- TRAPPC3 (trafficking protein particle complex subunit 3): Trafficking protein particle complex subunit 3
- TRAPPC9 (trafficking protein particle complex subunit 9): Trafficking protein particle complex subunit 9
- TRAPPC1 (trafficking protein particle complex subunit 1): Trafficking protein particle complex subunit 1
- TRAPPC3L (trafficking protein particle complex subunit 3L): Trafficking protein particle complex subunit 3-like protein
- TRAPPC12 (trafficking protein particle complex subunit 12): Trafficking protein particle complex subunit 12
- TRAPPC6B (trafficking protein particle complex subunit 6B): Trafficking protein particle complex subunit 6B
- TRAPPC8 (trafficking protein particle complex subunit 8): Trafficking protein particle complex subunit 8
- TRAPPC6A (trafficking protein particle complex subunit 6A): Trafficking protein particle complex subunit 6A
- TRAPPC11 (trafficking protein particle complex subunit 11): Trafficking protein particle complex subunit 11
